(3S,6Z,9Z,12Z,15Z,18Z,21Z)-3-hydroxytetracosa-6,9,12,15,18,21-hexaenoyl-CoA (cpd33452) in ModelSEED biochemistry

formula C45H66N7O18P3S, charge -4, mass 1118.034; SMILES CC/C=C\C/C=C\C/C=C\C/C=C\C/C=C\C/C=C\CC[C@H](O)CC(=O)SCCNC(=O)CCNC(=O)[C@H](O)C(C)(C)COP(=O)([O-])OP(=O)([O-])OC[C@H]1O[C@@H](n2cnc3c(N)ncnc32)[C@H](O)[C@@H]1OP(=O)([O-])[O-]; InChIKey JJCGUWRDULVWQG-DRXNPIJBSA-J

Synonyms: (3S,6Z,9Z,12Z,15Z,18Z,21Z)-3-hydroxytetracosahexaenoyl-CoA; (3S,6Z,9Z,12Z,15Z,18Z,21Z)-3-hydroxytetracosahexaenoyl-coenzyme A(4-); (S)-3-OH-C24:6-CoA(4-); (S)-3-hydroxy-(6Z,9Z,12Z,15Z,18Z,21Z)-tetracosahexaenoyl-CoA; (S)-3-hydroxy-(6Z,9Z,12Z,15Z,18Z,21Z)-tetracosahexaenoyl-CoA(4-); (S)-3-hydroxy-(6Z,9Z,12Z,15Z,18Z,21Z)-tetracosahexaenoyl-coenzyme A(4-)

MetaCyc CPD-17387; ChEBI 76356

Consumed in:
- NAD + (3S,6Z,9Z,12Z,15Z,18Z,21Z)-3-hydroxytetracosa-6,9,12,15,18,21-hexaenoyl-CoA <=> NADH + H+ + (6Z,9Z,12Z,15Z,18Z,21Z)-3-Oxotetracosahexa-6,9,12,15,18,21-enoyl-CoA (rxn41893)
- (3S,6Z,9Z,12Z,15Z,18Z,21Z)-3-hydroxytetracosa-6,9,12,15,18,21-hexaenoyl-CoA <=> H2O + (2E,6Z,9Z,12Z,15Z,18Z,21Z)-Tetracosahepta-2,6,9,12,15,18,21-enoyl- CoA (rxn44242)